Pathway figure: Interrupting cyclic dinucleotide-cGAS–STING axis with small molecules
Paper: Interrupting cyclic dinucleotide-cGAS–STING axis with small molecules. Herman O. Sintim, et al. Medchemcomm. 2019 Dec 1;10(12):1999-2023. PMC7069516, F14
Automatic matches of the figure's words to Homo sapiens gene names (unchecked): AKT1, CGAS, TBK1, IRF3

Caption: . Schematic illustration of the cGAS–STING signaling pathway regulated by small molecules reviewed in this article.
